Batf3: innate immunity interactions
Curated in InnateDB. Organism: Mus musculus.

Stat4 interacts with Batf3 (transcriptional regulation; Batf3 dna). chromatin immunoprecipitation array, CD4-positive helper T cell, PMID 19710469